NXT2: innate immunity interactions
Curated in InnateDB. Organism: Homo sapiens.

- NXT2 interacts with ELAVL1 (physical association; NXT2 rna). anti bait coimmunoprecipitation, epithelial cell, cervical cancer cell line, PMID 19322201
- Phosphorylation of NXT2 by SRPK2 (phosphorylation reaction; SRPK2 as enzyme, NXT2 as enzyme target). protein kinase assay, PMID 23602568
- Phosphorylation of NXT2 by SRPK1 (phosphorylation reaction; SRPK1 as enzyme, NXT2 as enzyme target). protein kinase assay, PMID 23602568
- TRIM23 interacts with NXT2 (physical association). two hybrid, PMID 25416956